Automatic matches of the figure's words to Homo sapiens gene names (unchecked): LYST

Caption: Flavonoid biosynthetic pathway in Scutellaria cells.
Paper: Molecular cloning and expression profiling of a chalcone synthase gene from hairy root cultures of Scutellaria viscidula Bunge. Wei Lei, et al. Genet Mol Biol. 2010 Apr-Jun;33(2):285-291. PMC3036846, F1
Pathway figure: Flavonoid biosynthetic pathway in Scutellaria cells
